purine imidazole-ring cyclase
EC 4.3.2.4
Class: Lyases > Carbon-nitrogen lyases > Amidine-lyases
Systematic name: DNA-4,6-diamino-5-formamidopyrimidine C8-N9-lyase (cyclizing; DNA-adenine-forming)
Also called: DNA-4,6-diamino-5-formamidopyrimidine 8-C,9-N-lyase (cyclizing); DNA-4,6-diamino-5-formamidopyrimidine 8-C,9-N-lyase (cyclizing; DNA-adenine-forming)

## Reaction
* DNA 4,6-diamino-5-formamidopyrimidine = DNA adenine + H2O

## Reactions in KEGG
* DNA 2,6-diamino-5-formamido-3,4-dihydro-4-oxopyrimidine <=> DNA containing guanine + H2O (R08403)
* DNA 4,6-diamino-5-formamidopyrimidine <=> DNA adenine + H2O (R02960)

## Substrates
* DNA 4,6-diamino-5-formamidopyrimidine

## Products
* DNA adenine; H2O

## Comment
* Also acts on 2,6-diamino-5-formamido-3,4-dihydro-4-oxopyrimidine residues. Brings about the reclosure of the imidazole rings of purine residues damaged by gamma-rays.

## History
* EC 4.3.2.4 created 1989

## References
* Chetsanga CJ and Grigorian C. In situ enzymatic reclosure of opened imidazole rings of purines in DNA damaged by gamma-irradiation. Proc Natl Acad Sci U S A 82:633-7 (1985) PMID:3856219
